MNXR119222: reaction in the MetaNetX namespace

Reaction: aldehydo-D-paratose = alpha-D-paratopyranose
Mass and charge balanced.
Compounds:
- aldehydo-D-paratose (MNXM1369390; chebi:32478), C6H12O4, charge 0, SMILES C[C@@H](O)[C@@H](O)C[C@@H](O)C=O
- alpha-D-paratopyranose (MNXM1369391; chebi:59993), C6H12O4, charge 0, SMILES C[C@H]1O[C@H](O)[C@H](O)C[C@@H]1O

The same reaction in each source database:
- MetaCyc RXN-15219: aldehydo-D-paratose => alpha-D-paratopyranose
- ModelSEED rxn41045: (2R,4S,5R)-2,4,5-trihydroxyhexanal = 3,6-dideoxy-D-ribo-hexose
